Relations of Homo sapiens TUT7 in Comparative Toxicogenomics Database, through Pathway Commons
Gene-to-gene relations here were derived automatically, often by joining two papers through a shared chemical. They need not mean that one gene acts on the other.

TUT7 has its state changed by CXCL8 [PMID 25435355, 28238931]; HSPA1A [PMID 25435355, 31730894].
TUT7 is affected by 17beta-hydroxy-5alpha-androstan-3-one [PMID 29581250]; FR900359 [PMID 37730182]; Lactic Acid [PMID 30851411]; N(alpha)-methyl-L-tryptophan [PMID 31054353]; Resveratrol [PMID 23557933]; Selenium [PMID 19244175]; Silver [PMID 26014281]; Zinc deficiency [PMID 18593933]; aflatoxin B1 [PMID 27153756]; all-trans-retinoic acid [PMID 33167477]; antimycin A [PMID 33512557]; atrazine [PMID 22378314]; benzo[a]pyrene [PMID 25435355, 27901495]; clorgyline [PMID 19691856]; copper(II) sulfate [PMID 19549813]; cyclosporin A [PMID 25562108]; diethylstilbestrol [PMID 36621641]; ketoconazole [PMID 36621641]; methyl methanesulfonate [PMID 23649840]; methylmercury chloride [PMID 28001369]; methylparaben [PMID 31745603]; paracetamol [PMID 21420995, 26690555]; perfluorooctane-1-sulfonic acid [PMID 27153767]; picoxystrobin [PMID 33512557]; progesterone [PMID 19690047, 20864642].
TUT7 is affected by ribonucleotide; rotenone [PMID 33512557]; tebufenpyrad [PMID 33512557]; temozolomide [PMID 31758290]; testosterone [PMID 33359661]; thifluzamide [PMID 33512557]; torcetrapib [PMID 23228038]; urethane [PMID 28818685]; valproic acid [PMID 29154799].